TBC1D32
Organism: Homo sapiens
Identifier: Q96NH3
Protein name: Protein broad-minded

Regulation collected from pathway and interaction resources:
- IRF1 (Interferon regulatory factor 1) activates TBC1D32 [SPIKE; PMID 19129219]
- AR (Androgen receptor) regulates transcription of TBC1D32 [HTRIdb; PMID 20610535]
- E2F4 (Transcription factor E2F4) regulates transcription of TBC1D32 [HTRIdb; PMID 17531812]
- FOXP3 (Forkhead box protein P3) regulates transcription of TBC1D32 [HTRIdb; PMID 20554955]
- HIF1A (Hypoxia-inducible factor 1-alpha) regulates transcription of TBC1D32 [HTRIdb; PMID 19828020]

Intercellular roles and location: intracellular, transmembrane